Wolbachia limits pathogen infections through induction of host innate immune responses
Wolbachia limits pathogen infections through induction of host innate immune responses. Donghui Zhang, et al. PLoS One. 2020;15(2):e0226736. PMC7032688, F5

Red color indicates Toll and Imd signaling pathway genes up-regulated in both TK♀×NJtet♂ (compare to TK♀) and NJ♀×TKtet♂ (compare to NJ♀) groups, pink color indicates up-regulated in TK♀×NJtet♂ but down-regulated in NJ♀×TKtet♂ group, orange color indicates up-regulated in NJ♀×TKtet♂ but down-regulated in TK♀×NJtet♂ group, green color indicates down-regulated in both TK♀×NJtet♂ and NJ♀×TKtet♂ groups, yellow color indicates up-regulated only in TK♀×NJtet group, blue color indicates down-regulated only in NJ♀×TKtet♂ group, white indicates unfound. The pathway was built with PathVisio software 3.3.0 based on the Toll and IMD Pathways of Drosophila melanogaster downloaded from wikipathways (WP3830_92694).

Text mining of the figure suggests these Drosophila melanogaster genes: PGRP-SA, GNBP3, GNBP1, GNBP2, modSP, PGRP-SD, nec, grass, imd, sphinx1, sphinx2, spirit, SPE, PGRP-LB, PGRP-LE, PGRP-LC, Uev1A, Fadd, Dredd, IKKbeta, Tab2, CecB
Text mining of the figure suggests these Homo sapiens genes: FADD, TRAF2, TAB2
